Organism: Homo sapiens

Regulation collected from pathway and interaction resources:
1. CREB1 (Cyclic AMP-responsive element-binding protein 1) activates [this gene product] [SPIKE; PMID 20864035]
2. E2F4 (Transcription factor E2F4) regulates transcription of [this gene product] [HTRIdb; PMID 17531812]
3. PML (Protein PML) represses transcription of [this gene product] [TRRUST; PMID 18089734]
4. TFPT (TCF3 fusion partner) represses transcription of [this gene product] [TRRUST; PMID 17395368]
5. Binding partners, no direction known: TCEA2 [HPRD, HuRI; PMID 12761297]; TFPT [HPRD, Lit-BM-17, SPIKE; PMID 17395368]

Intercellular roles and location: intracellular

Target: EAF2
Identifier: Q96CJ1
Protein name: ELL-associated factor 2